Pathway: polypeptide chain elongation
Organism: Shewanella denitrificans (strain OS217 / ATCC BAA-1090 / DSM 15013)

Class: Protein biosynthesis

Member: Elongation factor P, gene efp (Sden_1992), UniProt Q12MQ1
  Location: Cytoplasm
  Function: Involved in peptide bond synthesis. Stimulates efficient translation and peptide-bond synthesis on native or reconstituted 70S ribosomes in vitro. Probably functions indirectly by altering the affinity of the ribosome for aminoacyl-tRNA, thus increasing their reactivity as acceptors for peptidyl transferase.
  Evidence for the pathway: by sequence model
